MNXR122783: reaction in the MetaNetX namespace

Reaction: a reduced flavin + O2 + 7-deoxyloganetic alcohol = an oxidized flavin + 7-deoxyloganetic aldehyde + 2 H2O
Not balanced or not checked.
Compounds:
- a reduced flavin (MNXM728238; chebi:62787), C12H11N4O2*, charge 0, SMILES [*]N1C2=CC(C)=C(C)C=C2NC2=C1NC(=O)NC2=O
- O2 (MNXM735438; chebi:15379), O2, charge 0, SMILES O=O
- 7-deoxyloganetic alcohol (MNXM746645; chebi:141988), C10H16O3, charge 0, SMILES C[C@H]1CC[C@@H]2C(CO)=CO[C@@H](O)[C@@H]21
- an oxidized flavin (MNXM729100; chebi:60531), C12H8N4O2*, charge -1, SMILES [*]N1C2=CC(C)=C(C)C=C2N=C2C(=O)[N-]C(=O)N=C21
- 7-deoxyloganetic aldehyde (MNXM738963; chebi:141989), C10H14O3, charge 0, SMILES C[C@H]1CC[C@@H]2C(C=O)=CO[C@@H](O)[C@@H]21
- H2O (WATER; mnx:WATER), H2O, charge 0, SMILES [H]O[H]

The same reaction in each source database:
- MetaCyc RXN-9371: 7-deoxyloganetic alcohol + dioxygen + a reduced [NADPH-hemoprotein reductase] => iridotrial + 2 H2O + an oxidized [NADPH-hemoprotein reductase]
